crotonyl-CoA reductase
KEGG ortholog K17829
Symbol: ccrA
EC: 1.3.1.86

Reactions catalysed
  Butanoyl-CoA + NADP+ <=> Crotonoyl-CoA + NADPH + H+ (R09738)

Pathways
  Butanoate metabolism (map00650)
  Metabolic pathways (map01100)
  Biosynthesis of secondary metabolites (map01110)
  Microbial metabolism in diverse environments (map01120)
  Carbon metabolism (map01200)

Functional classification
  Enzymes > 1. Oxidoreductases > 1.3  Acting on the CH-CH group of donors > 1.3.1  With NAD+ or NADP+ as acceptor > 1.3.1.86  crotonyl-CoA reductase

References
  Wallace KK et al. Purification of crotonyl-CoA reductase from Streptomyces collinus and cloning, sequencing and expression of the corresponding gene in Escherichia coli. Eur J Biochem 233:954-62 (1995) PMID:8521864
